N-Ethylammelide
KEGG compound C06558
Also called: 2,4-Dihydroxy-6-(N'-ethyl)amino-1,3,5-triazine

[Properties]
Formula: C5H8N4O2
Exact mass: 156.0647
Mol weight: 156.14

[Reactions]
N-Ethylammelide + H2O <=> Cyanuric acid + Ethylamine (R05573, EC 3.5.4.-)
Deisopropylhydroxyatrazine + H2O <=> N-Ethylammelide + Ammonia (R05574, EC 3.5.4.-)

[Pathways]
Atrazine degradation (map00791)
Microbial metabolism in diverse environments (map01120)

[Cross-references]
CAS: 2630-10-6
PubChem: 8787
ChEBI: 27900
NIKKAJI: J928.975E
